Transcription factor: GATA3 (GATA binding protein 3)
Organism: Homo sapiens
Source: OmniPath curated transcription factor targets

Targets, with the resources that list them (126):
- MYRIP (myosin VIIA and Rab interacting protein): CollecTRI, DoRothEA, DoRothEA-A, HTRI, HTRIdb, PAZAR; PMID 19559773
- TLR5 (toll like receptor 5): CollecTRI, DoRothEA, DoRothEA-A, HTRI, HTRIdb, PAZAR; PMID 19559773
- SST (somatostatin): CollecTRI, DoRothEA, DoRothEA-A, HTRI, HTRIdb, PAZAR; PMID 19559773
- TGFBR3 (transforming growth factor beta receptor 3): CollecTRI, DoRothEA, ExTRI, NTNU.Curated, PAZAR, TRRUST; PMID 24124001
- TNRC18 (trinucleotide repeat containing 18): DoRothEA, ENCODE-proximal, PAZAR
- KRTAP3-1 (keratin associated protein 3-1): DoRothEA, ENCODE-proximal, PAZAR
- KRT19 (keratin 19): DoRothEA, ENCODE-proximal, PAZAR
- HAT1 (histone acetyltransferase 1): CollecTRI, DoRothEA, HTRI, HTRIdb; PMID 19559773
- FUT7 (fucosyltransferase 7): CollecTRI, DoRothEA, ExTRI, NTNU.Curated, TRRUST; PMID 17075044
- GALNT10 (polypeptide N-acetylgalactosaminyltransferase 10): CollecTRI, DoRothEA, DoRothEA-A, HTRI, HTRIdb, PAZAR, ReMap; PMID 19559773
- STAT5A (signal transducer and activator of transcription 5A): KEGG
- ZMYND8 (zinc finger MYND-type containing 8): DoRothEA, ENCODE-proximal, PAZAR, ReMap
- CXCL1 (C-X-C motif chemokine ligand 1): CollecTRI, CytReg, DoRothEA, TRRUST; PMID 22120723
- HSD17B1 (hydroxysteroid 17-beta dehydrogenase 1): CollecTRI, DoRothEA, TFactS, TRRUST; PMID 9231796
- GSE1 (Gse1 coiled-coil protein): DoRothEA, ENCODE-proximal, PAZAR, ReMap
- IL12RB2 (interleukin 12 receptor subunit beta 2): CollecTRI, DoRothEA, KEGG, PAZAR, TRRUST; PMID 21632975
- EPO (erythropoietin): CollecTRI, DoRothEA, DoRothEA-A, HTRI, HTRIdb, NTNU.Curated, TRRUST; PMID 8677751
- NFKB1 (nuclear factor kappa B subunit 1): CollecTRI, DoRothEA, KEGG, PAZAR, TRRUST; PMID 19686049
- PDGFRL (platelet derived growth factor receptor like): CollecTRI, DoRothEA, HTRI, HTRIdb; PMID 19559773
- UST (uronyl 2-sulfotransferase): CollecTRI, DoRothEA, DoRothEA-A, HTRI, HTRIdb, PAZAR, ReMap; PMID 19559773
- ZNF507 (zinc finger protein 507): CollecTRI, DoRothEA, DoRothEA-A, HTRI, HTRIdb, PAZAR; PMID 19559773
- ZXDC (ZXD family zinc finger C): CollecTRI, DoRothEA, DoRothEA-A, HTRI, HTRIdb, PAZAR; PMID 19735555
- STX5 (syntaxin 5): ENCODE-proximal
- ZEB1 (zinc finger E-box binding homeobox 1): CollecTRI, DoRothEA, ExTRI, NTNU.Curated, PAZAR, TRRUST; PMID 20731704
- BPIFB1 (BPI fold containing family B member 1): CollecTRI, DoRothEA, DoRothEA-A, HTRI, HTRIdb, PAZAR; PMID 19559773
- TET2 (tet methylcytosine dioxygenase 2): CollecTRI, DoRothEA, DoRothEA-A, HTRI, HTRIdb, PAZAR; PMID 19559773
- IL13 (interleukin 13): CollecTRI, CytReg, DoRothEA, DoRothEA-A, ExTRI, KEGG, PAZAR; PMID 11591766, 11893731, 12947222, 15494506, 15826950, 16009272, 17277157, 18028994 and 13 more
- IFNG (interferon gamma): CollecTRI, CytReg, DoRothEA, DoRothEA-A, ExTRI, HTRI, HTRIdb, PAZAR, TRRUST; PMID 11970994, 15251440, 16520391, 17717199, 19648923, 20193034, 20399120, 20636338 and 4 more
- STAT4 (signal transducer and activator of transcription 4): CollecTRI, DoRothEA, GEREDB, TRRUST; PMID 15251440, 18691059, 19124743, 21632975
- MYH3 (myosin heavy chain 3): CollecTRI, DoRothEA, HTRI, HTRIdb; PMID 19559773
- CD40LG (CD40 ligand): CollecTRI, DoRothEA, DoRothEA-A, HTRI, HTRIdb, TRRUST; PMID 18719603
- CTNNA2 (catenin alpha 2): CollecTRI, DoRothEA, HTRI, HTRIdb; PMID 19559773
- SLC24A3 (solute carrier family 24 member 3): CollecTRI, DoRothEA, DoRothEA-A, HTRI, HTRIdb, PAZAR; PMID 19559773
- ANKRD30BL (ankyrin repeat domain 30B like): ENCODE-proximal
- PAEP (progestagen associated endometrial protein): CollecTRI, DoRothEA, GEREDB, TRRUST; PMID 19483726
- WDR74 (WD repeat domain 74): ENCODE-proximal
- WTAP (WT1 associated protein): CollecTRI, DoRothEA, HTRI, HTRIdb; PMID 19559773
- LOX (lysyl oxidase): CollecTRI, DoRothEA, ExTRI, TRRUST; PMID 21892208
- LCN8 (lipocalin 8): CollecTRI, DoRothEA, HTRI, HTRIdb; PMID 19559773
- SPTLC2 (serine palmitoyltransferase long chain base subunit 2): DoRothEA, ENCODE-proximal, PAZAR
- CD8B (CD8 subunit beta): ARACNe-GTEx, CollecTRI, DoRothEA, DoRothEA-A, HTRI, HTRIdb, TRRUST; PMID 11937547
- HSPD1 (heat shock protein family D (Hsp60) member 1): CollecTRI, DoRothEA, HTRI, HTRIdb; PMID 19559773
- EGFR (epidermal growth factor receptor): CollecTRI, DoRothEA, DoRothEA-A, HTRI, HTRIdb, PAZAR, ReMap; PMID 19559773
- TEK (TEK receptor tyrosine kinase): CollecTRI, DoRothEA, DoRothEA-A, ExTRI, HTRI, HTRIdb, TRRUST; PMID 19674970
- CDKN2A (cyclin dependent kinase inhibitor 2A): CollecTRI, DoRothEA, HTRI, HTRIdb; PMID 19340300
- IL2 (interleukin 2): KEGG
- SNAPC1 (small nuclear RNA activating complex polypeptide 1): CollecTRI, DoRothEA, HTRI, HTRIdb; PMID 19559773
- EPOR (erythropoietin receptor): CollecTRI, DoRothEA, PAZAR, TRRUST; PMID 23577103
- APBA1 (amyloid beta precursor protein binding family A member 1): CollecTRI, DoRothEA, DoRothEA-A, HTRI, HTRIdb, PAZAR; PMID 19559773
- SPEF2 (sperm flagellar and cilia associated 2): CollecTRI, DoRothEA, DoRothEA-A, HTRI, HTRIdb, PAZAR; PMID 19559773
- GLS2 (glutaminase 2): CollecTRI, SIGNOR; PMID 31577957
- ERG (ETS transcription factor ERG): CollecTRI, DoRothEA, ExTRI, JASPAR, NTNU.Curated, PAZAR, SIGNOR, TRRUST; PMID 21536859
- FBXO11 (F-box protein 11): CollecTRI, DoRothEA, DoRothEA-A, HTRI, HTRIdb, PAZAR; PMID 19559773
- PPIL2 (peptidylprolyl isomerase like 2): CollecTRI, DoRothEA, HTRI, HTRIdb; PMID 19735555
- XKR3 (XK related 3): CollecTRI, DoRothEA, HTRI, HTRIdb, JASPAR; PMID 19559773
- GATA3 (GATA binding protein 3): CollecTRI, DoRothEA, ExTRI, GOA, HTRI, HTRIdb, KEGG, PAZAR, ReMap, TRRUST; PMID 12594267, 17616709, 17658279, 19559773, 20484083, 21383068, 23684985, 24578067 and 1 more
- ARNT2 (aryl hydrocarbon receptor nuclear translocator 2): CollecTRI, DoRothEA, DoRothEA-A, HTRI, HTRIdb, PAZAR; PMID 19559773
- ATXN10 (ataxin 10): CollecTRI, DoRothEA, DoRothEA-A, HTRI, HTRIdb, PAZAR; PMID 19559773
- FAM169BP (family with sequence similarity 169 member B, pseudogene): CollecTRI, DoRothEA, HTRI, HTRIdb; PMID 19559773
- PF4 (platelet factor 4): CollecTRI, CytReg, DoRothEA, HTRI, HTRIdb; PMID 19559773, 26227022
- IL4 (interleukin 4): CollecTRI, CytReg, DoRothEA, ExTRI, KEGG, SIGNOR, TRRUST; PMID 10894164, 11093124, 11336690, 11893731, 12876556, 15832295, 15941711, 16266280 and 19 more
- SLCO4C1 (solute carrier organic anion transporter family member 4C1): CollecTRI, DoRothEA, ExTRI, PAZAR, TRRUST; PMID 23874392
- DNAJC17 (DnaJ heat shock protein family (Hsp40) member C17): CollecTRI, DoRothEA, HTRI, HTRIdb; PMID 19559773
- GCNT4 (glucosaminyl (N-acetyl) transferase 4): CollecTRI, DoRothEA, DoRothEA-A, HTRI, HTRIdb, PAZAR; PMID 19559773
- KLK1 (kallikrein 1): CollecTRI, DoRothEA, ExTRI, GEREDB, NTNU.Curated, TRRUST; PMID 19232384
- PACSIN1 (protein kinase C and casein kinase substrate in neurons 1): CollecTRI, DoRothEA, HTRI, HTRIdb; PMID 19559773
- TCF7L2 (transcription factor 7 like 2): CollecTRI, DoRothEA, HOCOMOCO, PAZAR, TRRUST; PMID 22951069
- MUC1 (mucin 1, cell surface associated): CollecTRI, DoRothEA, ExTRI, GEREDB, TRRUST; PMID 17078870
- EPHA7 (EPH receptor A7): CollecTRI, DoRothEA, DoRothEA-A, HTRI, HTRIdb, PAZAR; PMID 19559773
- RBMS1 (RNA binding motif single stranded interacting protein 1): CollecTRI, DoRothEA, DoRothEA-A, HTRI, HTRIdb, PAZAR, ReMap; PMID 19559773
- VGLL4 (vestigial like family member 4): CollecTRI, DoRothEA, HTRI, HTRIdb, JASPAR, ReMap; PMID 19559773
- FNDC3B (fibronectin type III domain containing 3B): CollecTRI, DoRothEA, DoRothEA-A, HTRI, HTRIdb, PAZAR, ReMap; PMID 19559773
- TPTE (transmembrane phosphatase with tensin homology): CollecTRI, DoRothEA, HTRI, HTRIdb; PMID 19559773
- ERVW-1 (endogenous retrovirus group W member 1, envelope): CollecTRI, DoRothEA, TRRUST; PMID 15888734
- SPART (spartin): CollecTRI, DoRothEA, HTRI, HTRIdb; PMID 19559773
- ABCC5 (ATP binding cassette subfamily C member 5): DoRothEA, ENCODE-proximal, HOCOMOCO, PAZAR
- CD55 (CD55 molecule (Cromer blood group)): DoRothEA, ENCODE-proximal, PAZAR
- CD8A (CD8 subunit alpha): ARACNe-GTEx, CollecTRI, DoRothEA, DoRothEA-A, HTRI, HTRIdb, SIGNOR, TRRUST; PMID 11937547, 8413295
- RELA (RELA proto-oncogene, NF-kB subunit): CollecTRI, DoRothEA, TRRUST; PMID 19686049
- HIF1AN (hypoxia inducible factor 1 subunit alpha inhibitor): KEGG
- EIF2B5 (eukaryotic translation initiation factor 2B subunit epsilon): DoRothEA, ENCODE-proximal, PAZAR
- LRRC61 (leucine rich repeat containing 61): CollecTRI, DoRothEA, HTRI, HTRIdb; PMID 19559773
- SVIL (supervillin): CollecTRI, DoRothEA, DoRothEA-A, HTRI, HTRIdb, PAZAR, ReMap; PMID 19559773
- NRCAM (neuronal cell adhesion molecule): CollecTRI, DoRothEA, DoRothEA-A, HTRI, HTRIdb, PAZAR, ReMap; PMID 19735555
- BLCAP (BLCAP apoptosis inducing factor): CollecTRI, DoRothEA, DoRothEA-A, HTRI, HTRIdb, PAZAR; PMID 19559773
- IL10 (interleukin 10): CollecTRI, CytReg, DoRothEA, GEREDB, TRRUST; PMID 19828627, 21507199, 28100679
- SERPINF1 (serpin family F member 1): CollecTRI, DoRothEA, HTRI, HTRIdb; PMID 19559773
- CDH3 (cadherin 3): CollecTRI, DoRothEA, TRRUST; PMID 22120723
- ATOX1 (antioxidant 1 copper chaperone): CollecTRI, DoRothEA, HTRI, HTRIdb; PMID 19559773
- ZW10 (zw10 kinetochore protein): CollecTRI, DoRothEA, HTRI, HTRIdb; PMID 19559773
- SEPTIN7 (septin 7): CollecTRI, DoRothEA, HTRI, HTRIdb, PAZAR; PMID 19559773
- TMPRSS5 (transmembrane serine protease 5): CollecTRI, DoRothEA, HTRI, HTRIdb; PMID 19559773
- CLIC3 (CLIC family member 3): CollecTRI, DoRothEA, HTRI, HTRIdb; PMID 19559773
- PPARG (peroxisome proliferator activated receptor gamma): CollecTRI, DoRothEA, DoRothEA-A, ExTRI, HTRI, HTRIdb, JASPAR, PAZAR, ReMap, SIGNOR, TFactS; PMID 15632071, 15896659, 18522800
- FOXC2 (forkhead box C2): CollecTRI, DoRothEA, SIGNOR, TRRUST; PMID 22120723
- GPR162 (G protein-coupled receptor 162): CollecTRI, DoRothEA, HTRI, HTRIdb; PMID 19735555
- PDE7B (phosphodiesterase 7B): CollecTRI, DoRothEA, DoRothEA-A, HTRI, HTRIdb, PAZAR; PMID 19559773
- CDH1 (cadherin 1): CollecTRI, DoRothEA, GEREDB, PAZAR, ReMap, TRRUST; PMID 20189993
- RTN4IP1 (reticulon 4 interacting protein 1): CollecTRI, DoRothEA, HTRI, HTRIdb; PMID 19559773
- ATP2B1 (ATPase plasma membrane Ca2+ transporting 1): CollecTRI, DoRothEA, DoRothEA-A, HOCOMOCO, HTRI, HTRIdb, PAZAR; PMID 19559773
- EDN1 (endothelin 1): CollecTRI, DoRothEA, DoRothEA-A, ENCODE-proximal, HTRI, HTRIdb, PAZAR; PMID 19559773
- ITPK1 (inositol-tetrakisphosphate 1-kinase): CollecTRI, DoRothEA, DoRothEA-A, HTRI, HTRIdb, PAZAR; PMID 19559773
- RAPGEF3 (Rap guanine nucleotide exchange factor 3): CollecTRI, DoRothEA, HTRI, HTRIdb; PMID 19559773
- MMP1 (matrix metallopeptidase 1): CollecTRI, DoRothEA, ExTRI, NTNU.Curated, TRRUST; PMID 21244711
- MS4A7 (membrane spanning 4-domains A7): ENCODE-proximal
- GRM7 (glutamate metabotropic receptor 7): CollecTRI, DoRothEA, DoRothEA-A, HTRI, HTRIdb, PAZAR; PMID 19559773
- SLIT2 (slit guidance ligand 2): CollecTRI, DoRothEA, DoRothEA-A, HTRI, HTRIdb, PAZAR; PMID 19559773
- NETO1 (neuropilin and tolloid like 1): CollecTRI, DoRothEA, DoRothEA-A, HTRI, HTRIdb, PAZAR; PMID 19559773
- PDE3A (phosphodiesterase 3A): CollecTRI, DoRothEA, DoRothEA-A, HTRI, HTRIdb, PAZAR; PMID 19559773
- ST8SIA6 (ST8 alpha-N-acetyl-neuraminide alpha-2,8-sialyltransferase 6): CollecTRI, DoRothEA, DoRothEA-A, HTRI, HTRIdb, PAZAR; PMID 19559773
- RING1 (ring finger protein 1): CollecTRI, DoRothEA, HTRI, HTRIdb; PMID 19559773
- TRA (T cell receptor alpha locus): DoRothEA, TRRUST; PMID 11385613
- ABCC2 (ATP binding cassette subfamily C member 2): CollecTRI, DoRothEA, DoRothEA-A, HTRI, HTRIdb, PAZAR; PMID 19559773
- NAALADL2 (N-acetylated alpha-linked acidic dipeptidase like 2): DoRothEA, ENCODE-proximal, PAZAR, ReMap
- KLRC1 (killer cell lectin like receptor C1): CollecTRI, DoRothEA, ExTRI, HTRI, HTRIdb, NTNU.Curated; PMID 15699146
- HES1 (hes family bHLH transcription factor 1): ARACNe-GTEx, DoRothEA, ENCODE-proximal, PAZAR
- KRT18 (keratin 18): DoRothEA, ENCODE-proximal, PAZAR
- ALDH1A2 (aldehyde dehydrogenase 1 family member A2): CollecTRI, DoRothEA, ExTRI, ReMap, TRRUST; PMID 9819382
- CDX2 (caudal type homeobox 2): CollecTRI, DoRothEA, GEREDB, PAZAR, TRRUST; PMID 19700764
- DNAJC5B (DnaJ heat shock protein family (Hsp40) member C5 beta): DoRothEA, ENCODE-proximal, PAZAR, ReMap
- RHOH (ras homolog family member H): ARACNe-GTEx, CollecTRI, DoRothEA, DoRothEA-A, HTRI, HTRIdb, PAZAR; PMID 19559773
- CHST4 (carbohydrate sulfotransferase 4): CollecTRI, DoRothEA, ExTRI, TRRUST; PMID 22446378
- ESR1 (estrogen receptor 1): CollecTRI, DoRothEA, ExTRI, PAZAR, ReMap, TRRUST; PMID 17616709, 20068169, 20130088
- IL5 (interleukin 5): CollecTRI, CytReg, DoRothEA, DoRothEA-A, ExTRI, KEGG, NTNU.Curated, PAZAR, TRRUST; PMID 10212281, 11093124, 11544451, 11579103, 11714753, 11790301, 12947222, 15549733 and 26 more
- WASF1 (WASP family member 1): CollecTRI, DoRothEA, HTRI, HTRIdb; PMID 19559773
- FOXC1 (forkhead box C1): CollecTRI, DoRothEA, ExTRI, IntAct, PAZAR, TRRUST; PMID 22120723, 25303530
